# References for The Alpha-Aminoisobutyrate Oligomeric Nanopore (AibNP) Family (TC 1.D.56)

Jones, J.E., V. Diemer, C. Adam, J. Raftery, R.E. Ruscoe, J.T. Sengel, M.I. Wallace, A. Bader, S.L. Cockroft, J. Clayden, and S.J. Webb. (2016). Length-Dependent Formation of Transmembrane Pores by 310-Helical α-Aminoisobutyric Acid Foldamers. J. Am. Chem. Soc. 138: 688-695.
Oba, M. (2019). Cell-Penetrating Peptide Foldamers: Drug-Delivery Tools. Chembiochem 20: 2041-2045.